Curated chemical-gene interactions, Comparative Toxicogenomics Database
Organism: Homo sapiens

The compound results in decreased activity of protein:
- CYP19A1 (PMID 15862962)

Interactions in context:
- the compound inhibits the reaction [Dinoprostone results in increased activity of CYP19A1 protein] (PMID 15862962)
- the compound inhibits the reaction [IL6 protein results in increased activity of CYP19A1 protein] (PMID 15862962)
- the compound inhibits the reaction [TNF protein results in increased activity of CYP19A1 protein] (PMID 15862962)

Compound: 2-methoxyoestrone-3-O-sulphamate (MeSH C405442)
